Cortical neuronal networks recruited by different afferent inputs
Neuronal networks and mediators of cortical neurovascular coupling responses in normal and altered brain states. C. Lecrux, et al. Philos Trans R Soc Lond B Biol Sci. 2016 Oct 5;371(1705):20150350. PMC5003852, Figure 4

Cortical neuronal networks recruited by different afferent inputs. (a) Upon whisker stimulation, the release of glutamate (Glu) in the barrel cortex results in activation (c-Fos-positive, black nuclei) of pyramidal cells, including COX-2 pyramidal cells, and of VIP interneurons that inhibit SOM interneurons, which results in further activation of pyramidal cells through disinhibition (blue arrow). (b) BF stimulation releases ACh in the cerebral cortex and activates pyramidal cells (and COX-2 pyramidal cells) and SOM interneurons, which results in inhibition of VIP interneurons contributing to further increases in cortical activity through disinhibition of pyramidal cells. (c) Stimulation of the LC-NA pathway recruits pyramidal cells and SOM (and PV) interneurons with a minority of VIP interneurons, which results in both activation and disinhibiton of pyramidal cells. Activation of these neuronal networks increases cortical activity and CBF by acting either directly on the blood vessels (COX-2 through PGE2) or indirectly through perivascular astrocytes. (?) A direct vasomotor role for GABA and co-localized peptide VIP or SOM in activated interneurons, or for ACh or NA released for basalocortical or LC-NA afferents could not be evidenced in the global CBF response. (*) the proportion of PV interneurons co-stained for c-Fos was not investigated in the BF pathway. Reproduced and modified with permission from references [,,].
